# hsa-miR-4421

Organism: Homo sapiens
Source: miRTarBase
Content: experimentally tested microRNA to target interactions; genes are those of the organism named

Weak evidence from HITS-CLIP, PMID 19536157 (17):
C1D CHMP3 CYB5R4 ELOVL7 EPHB4 FBXO31 FMNL3 KIAA1143 MRPS15 OSTM1 PALM RNF103-CHMP3 SIGLEC10 SIGLEC8 SZT2 TRIP11 WIPF2

Weak evidence from HITS-CLIP, PMID 21572407 (17):
- AHSA2P (activator of HSP90 ATPase homolog 2, pseudogene)
- ANP32E (acidic nuclear phosphoprotein 32 family member E)
- AXL (AXL receptor tyrosine kinase)
- CDC6 (cell division cycle 6)
- CFAP97D1 (CFAP97 domain containing 1)
- CRIPT (CXXC repeat containing interactor of PDZ3 domain)
- H6PD (hexose-6-phosphate dehydrogenase/glucose 1-dehydrogenase)
- LIX1L (limb and CNS expressed 1 like)
- MRPS14 (mitochondrial ribosomal protein S14)
- NUDT4 (nudix hydrolase 4)
- PDK3 (pyruvate dehydrogenase kinase 3)
- PPFIBP1 (PPFIB scaffold protein 1)
- SIRAL2 (SIR2 antiphage like 2)
- TIMM50 (translocase of inner mitochondrial membrane 50)
- TMEM170A (transmembrane protein 170A)
- TRA2B (transformer 2 beta homolog)
- XPNPEP3 (X-prolyl aminopeptidase 3)

Weak evidence from HITS-CLIP, PMID 22927820 (1):
NT5C2

Weak evidence from HITS-CLIP, PMID 23313552 (31):
- AHCY (adenosylhomocysteinase)
- CARD8 (caspase recruitment domain family member 8)
- FRRS1 (ferric chelate reductase 1)
- TASOR (transcription activation suppressor)
- SOX12 (SRY-box transcription factor 12)
- XIAP (X-linked inhibitor of apoptosis)
- ICOSLG (inducible T cell costimulator ligand)
- GGA2 (golgi associated, gamma adaptin ear containing, ARF binding protein 2)
- NHLRC2 (NHL repeat containing 2)
- C1GALT1 (core 1 synthase, glycoprotein-N-acetylgalactosamine 3-beta-galactosyltransferase 1)
- CBS (cystathionine beta-synthase)
- WDR77 (WD repeat domain 77)
- UBXN7 (UBX domain protein 7)
- SLC5A5 (solute carrier family 5 member 5)
- SAR1B (secretion associated Ras related GTPase 1B)
- ZNF574 (zinc finger protein 574)
- ACAD8 (acyl-CoA dehydrogenase family member 8)
- PHAX (phosphorylated adaptor for RNA export)
- USP6NL (USP6 N-terminal like)
- DCAF16 (DDB1 and CUL4 associated factor 16)
- EXOSC2 (exosome component 2)
- APOC3 (apolipoprotein C3)
- B4GALT7 (beta-1,4-galactosyltransferase 7)
- PVR (PVR cell adhesion molecule)
- TMEM127 (transmembrane protein 127)
- ZNF708 (zinc finger protein 708)
- HHIP (hedgehog interacting protein)
- ZNF394 (zinc finger protein 394)
- CLN8 (CLN8 transmembrane ER and ERGIC protein)
- CENPL (centromere protein L)
- TIAL1 (TIA1 cytotoxic granule associated RNA binding protein like 1)

Weak evidence from HITS-CLIP, PMID 23824327 (44):
- SCN2B (sodium voltage-gated channel beta subunit 2)
- ATCAY (ATCAY kinesin light chain interacting caytaxin)
- CHAF1B (chromatin assembly factor 1 subunit B)
- CASTOR2 (cytosolic arginine sensor for mTORC1 subunit 2)
- GRIK3 (glutamate ionotropic receptor kainate type subunit 3)
- GNL3L (G protein nucleolar 3 like)
- PCDHA6 (protocadherin alpha 6)
- SLC15A2 (solute carrier family 15 member 2)
- ACSBG1 (acyl-CoA synthetase bubblegum family member 1)
- CHMP1B (charged multivesicular body protein 1B)
- FGF10 (fibroblast growth factor 10)
- RHCG (Rh family C glycoprotein)
- PITPNM3 (PITPNM family member 3)
- IMPA2 (inositol monophosphatase 2)
- ZWINT (ZW10 interacting kinetochore protein)
- PAG1 (phosphoprotein membrane anchor with glycosphingolipid microdomains 1)
- KLHDC8A (kelch domain containing 8A)
- RESF1 (retroelement silencing factor 1)
- ZNF652 (zinc finger protein 652)
- SLC24A4 (solute carrier family 24 member 4)
- PAOX (polyamine oxidase)
- CCNG1 (cyclin G1)
- PTPN3 (protein tyrosine phosphatase non-receptor type 3)
- CTU1 (cytosolic thiouridylase subunit 1)
- RNF217 (ring finger protein 217)
- TENT5A (terminal nucleotidyltransferase 5A)
- ATP1B4 (ATPase Na+/K+ transporting family member beta 4)
- CORO2A (coronin 2A)
- ZNF724 (zinc finger protein 724)
- SLC11A2 (solute carrier family 11 member 2)
- FAM110A (family with sequence similarity 110 member A)
- SWSAP1 (SWIM-type zinc finger 7 associated protein 1)
- BORCS5 (BLOC-1 related complex subunit 5)
- CD3D (CD3 delta subunit of T-cell receptor complex)
- UFM1 (ubiquitin fold modifier 1)
- JAKMIP3 (Janus kinase and microtubule interacting protein 3)
- GK5 (glycerol kinase 5)
- ZNF445 (zinc finger protein 445)
- C2CD2L (C2CD2 like)
- PLSCR1 (phospholipid scramblase 1)
- GSR (glutathione-disulfide reductase)
- DPY19L3 (dpy-19 like C-mannosyltransferase 3)
- DLEU1 (deleted in lymphocytic leukemia 1)
- HOXA9 (homeobox A9)

Weak evidence from HITS-CLIP, PMID 24906430 (1):
- ZNF703 (zinc finger protein 703)

Weak evidence from HITS-CLIP, PMID 27418678 (1):
- ZNF878 (zinc finger protein 878)

Weak evidence from PAR-CLIP, HITS-CLIP, PMID 21572407 (1):
IRGQ

Weak evidence from PAR-CLIP, PMID 20371350 (3):
- RPS26 (ribosomal protein S26)
- CCNT1 (cyclin T1)
- PRKAG1 (protein kinase AMP-activated non-catalytic subunit gamma 1)

Weak evidence from PAR-CLIP, PMID 21572407 (14):
WDR13, MYO1H, FUT1, ZNF280B, AURKA, ARHGAP18, HSBP1, SLC25A43, LIMD1, RPS15A, HOXB3, FEM1A, ORC1, IKZF3

Weak evidence from PAR-CLIP, PMID 22012620 (3):
- ALX1 (ALX homeobox 1)
- UGDH (UDP-glucose 6-dehydrogenase)
- HPR (haptoglobin-related protein)

Weak evidence from PAR-CLIP, PMID 22291592 (1):
HEMK2

Weak evidence from PAR-CLIP, PMID 23446348 (11):
PLA2G2C, ZNF460, S1PR2, USP9X, TFPI, EBNA1BP2, FHL2, TIMELESS, MAPKAPK5, URGCP, TMT1A

Weak evidence from PAR-CLIP, PMID 23592263 (4):
- BLCAP (BLCAP apoptosis inducing factor)
- LAMTOR3 (late endosomal/lysosomal adaptor, MAPK and MTOR activator 3)
- PPP6R1 (protein phosphatase 6 regulatory subunit 1)
- RSRC2 (arginine and serine rich coiled-coil 2)

Weak evidence from PAR-CLIP, PMID 24398324 (1):
ABCF2

Weak evidence from PAR-CLIP, PMID 26701625 (8):
- ACBD7 (acyl-CoA binding domain containing 7)
- MAP4 (microtubule associated protein 4)
- MBD3 (methyl-CpG binding domain protein 3)
- POLL (DNA polymerase lambda)
- SOCS7 (suppressor of cytokine signaling 7)
- TM9SF4 (transmembrane 9 superfamily member 4)
- WBP11 (WW domain binding protein 11)
- ZNF704 (zinc finger protein 704)

Weak evidence from PAR-CLIP, PMID 27292025 (16):
- ZNF329 (zinc finger protein 329)
- SRP19 (signal recognition particle 19)
- TPM3 (tropomyosin 3)
- SLC48A1 (solute carrier family 48 member 1)
- MEIS1 (Meis homeobox 1)
- ATIC (5-aminoimidazole-4-carboxamide ribonucleotide formyltransferase/IMP cyclohydrolase)
- GPBP1 (GC-rich promoter binding protein 1)
- RILPL1 (Rab interacting lysosomal protein like 1)
- ACOX1 (acyl-CoA oxidase 1)
- PSD4 (pleckstrin and Sec7 domain containing 4)
- LPIN3 (lipin 3)
- PCF11 (PCF11 cleavage and polyadenylation factor subunit)
- NCBP3 (nuclear cap binding subunit 3)
- TRUB2 (TruB pseudouridine synthase family member 2)
- CDCP1 (CUB domain containing protein 1)
- CENPA (centromere protein A)
